Relations of Homo sapiens DCSTAMP in Comparative Toxicogenomics Database, through Pathway Commons
Pathway Commons computed the links between genes from records about chemicals. Many just mean that two genes share a chemical or a treatment in the cited papers.

DCSTAMP has its expression controlled by CLEC4E [PMID 26296894].
DCSTAMP is affected by 2,2',4,4',5,5'-hexachlorobiphenyl [PMID 23146750]; 4-\{[(5,5,8,8-tetramethyl-5,6,7,8-tetrahydronaphthalen-2-yl)carbonyl]amino\}benzoic acid [PMID 16982809]; CGP 52608 [PMID 28238834]; Rosiglitazone [PMID 16982809]; S-(1,2-dichlorovinyl)-L-cysteine [PMID 35811015]; aflatoxin B1 [PMID 27153756]; all-trans-retinoic acid [PMID 33167477]; amphotericin B [PMID 28534445]; benzo[a]pyrene [PMID 20064835, 27901495]; cadmium atom [PMID 35301059]; cholesterol [PMID 26296894]; lipopolysaccharide [PMID 35811015].
DCSTAMP is in a complex with RORA.